Protein: LIX1L (limb and CNS expressed 1 like)
Species: Homo sapiens
Database: PhosphoSitePlus regulatory sites
Protein type: RNA-binding
UniProt: Q8IVB5

Modified sites with a known effect (1):
- Y136 phosphorylation: VPSNSPPyVCYVTLP | domain LIX1 | process: carcinogenesis, induced; cell growth, induced; apoptosis, inhibited | PMID 26310847
